Organism: Methylibium petroleiphilum (strain ATCC BAA-1232 / LMG 22953 / PM1)

Member: tRNA (guanine-N(7)-)-methyltransferase, gene trmB (Mpe_A2850), UniProt A2SJR5, EC 2.1.1.33
  guanosine(46) in tRNA + S-adenosyl-L-methionine = N(7)-methylguanosine(46) in tRNA + S-adenosyl-L-homocysteine [RHEA:42708]
  Function: Catalyzes the formation of N(7)-methylguanine at position 46 (m7G46) in tRNA.

Pathway: N(7)-methylguanine-tRNA biosynthesis (trna modification) in Methylibium petroleiphilum (strain ATCC BAA-1232 / LMG 22953 / PM1).
